L-valine biosynthesis in Chlorobium phaeobacteroides (strain DSM 266 / SMG 266 / 2430)

Class: Amino-acid biosynthesis

Sub-pathway: L-valine from pyruvate
Step 2 of 4: Ketol-acid reductoisomerase (NADP(+)), gene ilvC (Cpha266_0851), UniProt A1BES5, EC 1.1.1.86
  (2R)-2,3-dihydroxy-3-methylbutanoate + NADP(+) = (2S)-2-acetolactate + NADPH + H(+) [RHEA:22068]
  (2R,3R)-2,3-dihydroxy-3-methylpentanoate + NADP(+) = (S)-2-ethyl-2-hydroxy-3-oxobutanoate + NADPH + H(+) [RHEA:13493]
  Cofactors: Mg(2+)
  Evidence for the pathway: by sequence model
Step 3 of 4: Dihydroxy-acid dehydratase, gene ilvD (Cpha266_0854), UniProt A1BES8, EC 4.2.1.9
  (2R)-2,3-dihydroxy-3-methylbutanoate => 3-methyl-2-oxobutanoate + H2O [RHEA:24809]
  (2R,3R)-2,3-dihydroxy-3-methylpentanoate => (S)-3-methyl-2-oxopentanoate + H2O [RHEA:27694]
  Cofactors: [2Fe-2S] cluster, Mg(2+)
  Function: Functions in the biosynthesis of branched-chain amino acids. Catalyzes the dehydration of (2R,3R)-2,3-dihydroxy-3-methylpentanoate (2,3-dihydroxy-3-methylvalerate) into 2-oxo-3-methylpentanoate (2-oxo-3-methylvalerate) and of (2R)-2,3-dihydroxy-3-methylbutanoate (2,3-dihydroxyisovalerate) into 2-oxo-3-methylbutanoate (2-oxoisovalerate), the penultimate precursor to L-isoleucine and L-valine, respectively.
  Evidence for the pathway: by sequence model
